SynGO synapse annotation of Pak
Organism: Drosophila melanogaster
Type: Gene Ontology causal activity model
Rationale: Figure 3. Decreased quantal size and normal homeostatic compensation at Pak mutant NMJ. A, Quantification of quantal size in control (filled bar) and experimental genotypes (open bars). Wild-type and heterozygous controls [Df(3R)Win11/+ and Pak6/+; GluRIIASP16/+] have quantal sizes equal to 1.1 ± 0.1 mV (n = 6), 0.98 ± 0.7 mV (n = 6), and 0.96 ± 0.83 mV (n = 5), respectively. Experimental genotypes all showed significant decreases in quantal size: Pak6/Df(3R)Win11, 0.73 ± 0.07 mV, n = 6; GluRIIASP16, 0.51 ± 0.01 mV, n = 18; GluRIIASP16; Pak6/+, 0.46 ± 0.02 mV, n = 5; GluRIIASP16; Pak3/Pak6, 0.4 ± 0.01, n = 7. There is also a small, yet statistically significant, difference between GluRIIASP16 and GluRIIASP16; Pak3/Pak6. B, Quantification of quantal content in control (filled bars) and experimental genotypes (open bars). There is no difference in quantal content comparing the experimental genotype Pak6/Df(3R) Win11 with wildtype or experimental controls. Values are as follows: wildtype, 34.5 ± 1.5, n = 6; Df(3R)Win11/+, 32.1 ± 2.8, n = 6; Pak6/+; GluRIIASP16/+, 39.3 ± 5.2, n = 5; Pak6/Df(3R)Win11, 40.7 ± 3.7, n = 6. The experimental genotypes GluRIIASP16, GluRIIASP16; Pak6/+, and GluRIIASP16; Pak3/Pak6 all showed significant increases in quantal content compared with wild type and genetic controls, indicating that homeostatic compensation has occurred. Values are as follows: GluRIIASP16, 58 ± 3.7 mV, n = 15; GluRIIASP16; Pak6/+, 48.8 ± 5.2 mV, n = 5; and GluRIIASP16; Pak3/Pak6, 63.6 ± 8.7, n = 6. C, Representative traces of evoked potentials (left; each trace represents the average of 10 individual traces) and spontaneous miniature potentials (right) from control [Df(3R)Win11/+] and Pak mutant NMJ [Pak6/Df(3R)Win11]. The traces show the reduction in quantal size in Pak mutant animals and the wild-type EPSP amplitude indicative of effective synaptic homeostasis. Calibration: 10 mV, 50 msec (for evoked release); 1 mV, 250 msec (for spontaneous traces). Significance is denoted as *p < 0.05; **p < 0.002; ***p < 0.00002.. Experimental description: Pak6 mutants and w1118 (WT) for first-instar experiments and yw for third-instar experiments were used.
Gene products: Pak

Annotated activities:
1. activity of Pak [PMID 15295021]
   part of: regulation of synapse maturation (occurs in neuromuscular junction) [PMID 15295021]